# Azimsulfuron
KEGG compound C18438

Properties
Formula: C13H16N10O5S
Exact mass: 424.1026
Mol weight: 424.3951

Classification
Pesticides > Pesticides > Herbicides > Sulfonylurea herbicides

Cross-references
CAS: 120162-55-2
PubChem: 124489112
ChEBI: 81746
